Relations of Homo sapiens ATP5PB in Recon X, through Pathway Commons
The pairs below are inferred automatically from reactions and complexes. Any citations are for those, not for the pair itself.

ATP5PB catalyses a step that follows the step catalysed by AK2 [PMID 195572, 8843353, 9434148, 11485571, 11959398, 12110673 and 1 more]; AK3 [PMID 11485571, 11959398, 12110673, 15528193]; NME4 [PMID 9098850, 9099850, 11959398, 12110673, 15528193].
ATP5PB catalyses a step that precedes the step catalysed by NME4 [PMID 9098850, 9099850, 11959398, 12110673, 15528193].
ATP5PB controls consumption of ADP [PMID 11959398, 12110673, 15528193]; hydrogenphosphate [PMID 11959398, 12110673, 15528193].
ATP5PB controls production of ATP(4-) [PMID 11959398, 12110673, 15528193].
ATP5PB is in a complex with ATP5F1A [PMID 12110673, 14681455, 25938092, 26297831]; ATP5F1B [PMID 12110673, 14681455, 25938092, 26297831]; ATP5F1C [PMID 12110673, 14681455, 25938092, 26297831]; ATP5F1D [PMID 12110673, 14681455, 25938092, 26297831]; ATP5F1E [PMID 12110673, 14681455, 25938092, 26297831]; ATP5MC1 [PMID 12110673, 14681455, 25938092, 26297831]; ATP5MC2 [PMID 14681455, 25938092, 26297831]; ATP5MC3 [PMID 14681455, 25938092, 26297831]; ATP5ME [PMID 12110673, 14681455, 25938092, 26297831]; ATP5MF [PMID 12110673, 14681455, 25938092, 26297831]; ATP5MG [PMID 12110673, 14681455, 25938092, 26297831]; ATP5PD [PMID 12110673, 14681455, 25938092, 26297831]; ATP5PF [PMID 12110673, 14681455, 25938092, 26297831]; NSF.